EC 3.7.1.12: cobalt-precorrin 5A hydrolase

Class: Hydrolases (EC 3.-.-.-) > Acting on carbon-carbon bonds (EC 3.7.-.-) > In ketonic substances (EC 3.7.1.-)
Reaction catalysed:
- Co-precorrin-5A + H2O = Co-precorrin-5B + acetaldehyde + H(+)
Rhea reactions: Co-precorrin-5A + H2O = Co-precorrin-5B + acetaldehyde + H(+) (RHEA:26281)
Comments:
- This enzyme hydrolyzes the ring A acetate delta-lactone of cobalt-precorrin-5A resulting in the loss of the C-20 carbon and its attached methyl group in the form of acetaldehyde.
- This is a key reaction in the contraction of the porphyrin-type tetrapyrrole ring and its conversion to a corrin ring in the anaerobic (early cobalt insertion) adenosylcobalamin biosynthesis pathway.
Pathways recorded on its proteins:
- Cofactor biosynthesis; adenosylcobalamin biosynthesis; cob(II)yrinate a,c-diamide from sirohydrochlorin (anaerobic route) (3)

Swiss-Prot proteins (3 in 3 organisms):
- Methanocaldococcus jannaschii (strain ATCC 43067 / DSM 2661 / JAL-1 / JCM 10045 / NBRC 100440) (Methanococcus jannaschii): cbiG (Q58544)
- Priestia megaterium (Bacillus megaterium): cbiG (O87697)
- Salmonella typhimurium (strain LT2 / SGSC1412 / ATCC 700720): cbiG (Q05631)
